DGKD (diacylglycerol kinase, delta 130kDa)
Signalling relations curated in SPIKE. Organism: Homo sapiens.

- Interacts with: IGSF21 (Y2H) [PMID 16169070, 17145710]; MYH13 [PMID 10082674]; HAX1 (IP) [PMID 16169070]